Pathway figure: Inflammation by Plant-Derived Nutraceuticals in Tendinitis
Paper: Modulation of Inflammation by Plant-Derived Nutraceuticals in Tendinitis. Anna-Lena Mueller, et al. Nutrients. 2022 May;14(10):2030. PMC9143056, F2
Candidate Homo sapiens genes, from OCR of the figure and alias matching: STAT3, IL13, MT-CO2
Candidate Mus musculus genes, from OCR of the figure and alias matching: Stat3, Il13, mt-Co2

Caption: Molecular backgrounds of NF-κB, STAT3, p38/MAPK signaling linking inflammation, and degradation. Under physiological conditions, NF-κB is located as a heterodimeric complex of p50 and p65 bound to its inhibitor IκBα in the cytoplasm. The upstream IKK complex can activate IκBα by its phosphorylation and ubiquitin-dependent degradation, leading to NF-κB release that is then activated (p65- NF-κB) and translocates into the nucleus to activate the transcription of target genes, including cytokines and pro-inflammatory enzymes. The activation of the p38/MAPK signaling pathway by upstream MAPKK is promoted by external stimuli linked to stress and inflammation, binding to various receptors. Activated p38 in turn results in the transcription of several pro-inflammatory genes, such as COX-2, iNOS, MMPs, or RANKL, which are strongly involved in tissue remodeling. Another major signaling pathway involved in inflammation, the JAK/STAT3 pathway, is activated by IL-6, consequently inducing STAT3 phosphorylation and activation, which then translocates to the nucleus, where it regulates the expression of many genes linked to apoptosis, inflammation, and tissue degradation, such as Bcl-XL, COX-2, and various cytokines. Abbreviations: COX-2; cyclooxygenase-2, IκBα; NF-κB inhibitor alpha, IKK; IκB kinase, IL-1 β; Interleukin 1 beta, iNOS; inducible nitric oxide synthase, JAK; Janus kinase, MAPKK; MAPK kinase, MAPKKK; MAPKK kinase, MMPs; matrix metalloproteinases, PARP; Poly(ADP-Ribose)-Polymerase, RANKL; receptor activator of NF-κB ligand, STAT3; signal transducer and activator of transcription 3, TNF- α; tumor necrosis factor alpha, TNF- β; tumor necrosis factor beta.
